Candidate Homo sapiens genes, from OCR of the figure and alias matching: PRKAR1B, PRKAR2B, PNPLA2, PRKACB, PRKAR1A, PRKAR2A, PRKACG, PRKACA

Caption: Working model. In the feeding state, ATGL-1 is actively degraded by the proteasome pathway to maintain a low rate of basal lipolysis. In the fasting state, increased cAMP levels activate PKA signaling. Then, PKA phosphorylates and stabilizes ATGL-1, which is recruited to lipid droplets via interaction with LID-1, eventually stimulating lipid hydrolysis.
Paper: Lipid Droplet Protein LID-1 Mediates ATGL-1-Dependent Lipolysis during Fasting in Caenorhabditis elegans. Jung Hyun Lee, et al. Mol Cell Biol. 2014 Nov;34(22):4165-4176. PMC4248714, F8
Pathway figure: Working model
